Reaction: O2 (MNXM735438) + L-tryptophan residue (MNXM738630) = a [protein]-N-formyl-L-kynurenine (MNXM741259)
Mass and charge balanced.
Compounds:
- O2 (MNXM735438; chebi:15379), O2, charge 0, SMILES O=O
- L-tryptophan residue (MNXM738630; chebi:29954), C11H10N2O*2, charge 0, SMILES [*]N[C@@H](CC1=CNC2=C1C=CC=C2)C([*])=O
- a [protein]-N-formyl-L-kynurenine (MNXM741259; metacycM:PEPTIDE-FORMYLKYNURENINE), C11H10N2O3*2, charge 0, SMILES [*]N[C@@H](CC(=O)C1=CC=CC=C1NC=O)C([*])=O

The same reaction in each source database:
- MetaCyc: a [protein]-L-tryptophan + dioxygen => a [protein]-N-formyl-L-kynurenine

Names: peptide-tryptophan 2,3-dioxygenase
EC numbers: 1.13.11.26 (peptide-tryptophan 2,3-dioxygenase)
Source identifiers: MetaCyc PEPTIDE-TRYPTOPHAN-23-DIOXYGENASE-RXN
MetaNetX MNXR148519
